difloxacin
Homo sapiens, Comparative Toxicogenomics Database, MeSH C047225

Difloxacin binds to protein:
- KCNH2 (PMID 34058295)
